Schematic illustrating the systemic effects of an aberrant circulatory metabolism reflecting PAD progression in serum that also reflects the localized ischemia of skeletal muscle in lower limbs
Serum Metabolic Signatures of Chronic Limb-Threatening Ischemia in Patients with Peripheral Artery Disease. Sandi M. Azab, et al. J Clin Med. 2020 Jun;9(6):1877. PMC7355749, F6

Schematic illustrating the systemic effects of an aberrant circulatory metabolism reflecting PAD progression in serum that also reflects the localized ischemia of skeletal muscle in lower limbs. Reduced serum lysine, an inhibitor of plasmin activation, in pathological states, leads to excessive proteolysis and vascular tissue degradation that is exacerbated by elevated TMAO, further promoting atherosclerosis in CLTI. Serum oxoproline, a key precursor used in the glutathione (GSH) salvage pathway, decreases in circulation as it is transported within the muscle to support intracellular glutathione recycling in response to elevated oxidative stress as reflected by lower histidine, and higher cystine in serum. Reduced creatine availability leads to lower intramuscular phosphocreatine, attributing to myopathic ischemia and perturbed energy homeostasis within the muscle that coincides with elevated creatinine concentrations in serum for CLTI. Impaired mitochondrial beta-oxidation is reflected by higher circulating carnitine and propionylcarnitine, that are not stored within ischemic muscle tissue in conjunction with lower circulating lipids/fatty acids, such as stearic acid and linoleic acid. Lastly, increased serum phenylacetylglutamine and Phe/Tyr reflect increased inflammation in CLTI, which are risk factors for all-causes mortality and cardiovascular disease. Abbreviations correspond to ROS: reactive oxygen species, ADP: adenosine diphosphate, ATP: adenosine triphosphate, Crt K: creatine kinase, Crt Tr: creatine transporter, Plsgen: plasminogen, Plsn: plasmin.
